Relations of Homo sapiens UCP3 in Comparative Toxicogenomics Database, through Pathway Commons
Gene-to-gene relations here were derived automatically, often by joining two papers through a shared chemical. They need not mean that one gene acts on the other.

UCP3 changes the state of INS [PMID 18167556].
UCP3 is affected by 2,3,7,8-tetrachlorodibenzodioxine [PMID 22574217]; 5-methyl-4-oxido-2-pyrazin-4-iumcarboxylic acid [PMID 12824081, 25352640]; ATP [PMID 12734183]; CGP 52608 [PMID 28238834]; Glucose [PMID 18167556]; Licochalcone B [PMID 33647349]; N(alpha)-methyl-L-tryptophan [PMID 31054353]; Zinc deficiency [PMID 18593933]; acrylamide [PMID 32763439]; albuterol [PMID 12824081]; aristolochic acid A [PMID 33212167]; beauvericin [PMID 31100301]; bisphenol A [PMID 31601247]; cisplatin [PMID 27392435]; enniatin [PMID 31100301]; isoprenaline [PMID 24286936]; kaempferol [PMID 17327447]; ochratoxin A [PMID 17316727, 22124623]; propanal [PMID 26079696]; stavudine [PMID 14518702]; testosterone [PMID 21045173, 33359661]; valproic acid [PMID 29154799].
UCP3 is in a complex with RORA.